NADH to cytochrome bd oxidase electron transfer II

Organisms with evidence: Synechococcus elongatus PCC 7942 = FACHB-805, Arabidopsis thaliana, Saccharomyces cerevisiae, Escherichia coli str. K-12 substr. MG1655, Homo sapiens, Escherichia coli K-12
Source: MetaCyc

Reactions in order:
1. a ubiquinone [out] + NADH + H+ => an ubiquinol [out] + NAD+ (EC 1.6.5.9; RXN0-5330)
   enzyme: NADH dehydrogenase [Synechococcus elongatus], encoded by ndhA (Synpcc7942_1343) + ndhB (Synpcc7942_1415) + ndhC (Synpcc7942_1180) + ndhE (Q31NJ3) + ndhG (Q31NJ4) + ndhL (Synpcc7942_0413) + ndhN (Synpcc7942_2234) + ndhM (Synpcc7942_1982) + ndhK (Synpcc7942_1181) + ndhJ (Synpcc7942_1182) + ndhI (Synpcc7942_1344) + ndhH (Synpcc7942_1743)
   enzyme: NADH-ubiquinone oxidoreductase [Arabidopsis thaliana], encoded by at5g37510 (At5g37510) + at5g08530 (At5g08530) + at2g20360 (At2g20360) + at4g02580 (At4g02580) + TYKY (At1g79010) + at5g11770 (At5g11770) + at5g67590 (At5g67590) + at2g33220 (At2g33220) + at3g03100 (At3g03100) + at2g02050 (At2g02050) + at4g16450 (O23489) + at2g47690 (At2g47690) + at3g08610 (At3g08610) + at5g52840 (At5g52840) + NAD9 (AtMg00070) + at1g49140 (At1g49140) + NAD7 (AtMg00510) + NAD5c (AtMg00060/AtMg00513/AtMg00665) + NAD1a (AtMg00516/AtMg01120/AtMg01275) + at3g47930 (At3g47930) + at5g66510 (At5g66510) + at1g47260 (At1g47260) + at3g48680 (At3g48680) + at5g63510 (At5g63510) + at3g57785 (Q8L3S7) + at2g42310 (Q9SLC8) + at2g27730 (At2g27730) + at2g31490 (Q9SIQ8) + at4g20150 (Q94AL6); activated by amobarbital (allosteric), rotenone (allosteric); located in mitochondrion
   enzyme: NADH:ubiquinone oxidoreductase (internal) [Saccharomyces cerevisiae], encoded by NDI1 (YML120C); inhibited by flavone (uncompetitive), AMP (competitive)
   enzyme: NADH:ubiquinone oxidoreductase 2 (external) [Saccharomyces cerevisiae], encoded by NDE2 (YDL085W); located in mitochondrial inner membrane
   enzyme: NADH:ubiquinone oxidoreductase [Escherichia coli], encoded by ndh (b1109); cofactors: FAD, Cu+, Mg2+; located in inner membrane (sensu Gram-negative Bacteria)
   enzyme: proton-translocating NADH-quinone oxidoreductase [Synechococcus elongatus], encoded by ndhF1 (Q31LR2) + ndhD1 (Synpcc7942_1976) + ndhA (Synpcc7942_1343) + ndhB (Synpcc7942_1415) + ndhC (Synpcc7942_1180) + ndhE (Q31NJ3) + ndhG (Q31NJ4) + ndhL (Synpcc7942_0413) + ndhN (Synpcc7942_2234) + ndhM (Synpcc7942_1982) + ndhK (Synpcc7942_1181) + ndhJ (Synpcc7942_1182) + ndhI (Synpcc7942_1344) + ndhH (Synpcc7942_1743)
   enzyme: NADH:ubiquinone oxidoreductase 1 (external) [Saccharomyces cerevisiae], encoded by NDE1 (YMR145C); located in mitochondrial inner membrane
   enzyme: NADH:ubiquinone oxidoreductase (H+-transporting) [Escherichia coli], encoded by nuoA (b2288) + nuoH (b2282) + nuoJ (b2280) + nuoK (b2279) + nuoL (b2278) + nuoM (b2277) + nuoN (b2276) + nuoI (b2281) + nuoG (b2283) + nuoF (b2284) + nuoE (b2285) + nuoC (b2286) + nuoB (b2287); cofactors: Mg2+, a [2Fe-2S] iron-sulfur cluster, a [4Fe-4S] iron-sulfur cluster, Ca2+; activated by K+; inhibited by myxothiazol, piericidin A, o-phenanthroline, capsaicin, 3-undecyl-2-hydroxyl-1,4-naphthoquinone, Zn2+ (mixed), NAD+ (competitive), La3+; located in inner membrane (sensu Gram-negative Bacteria)
   enzyme: quinone reductase [Arabidopsis thaliana], encoded by at3g12260
   enzyme: quinone reductase [Homo sapiens], encoded by NDUFC2 (HLC1); located in mitochondrial inner membrane, mitochondrion, cytoplasm
   enzyme: quinone reductase [Homo sapiens], encoded by NDUFC1 (O43677), NDUFB2 (O95178), NDUFB3 (O43676), NDUFB9 (Q9Y6M9), NDUFB10 (O96000), NDUFB11 (UNQ111/PRO1064), NDUFA2 (O43678), NDUFA3 (O95167), NDUFA5 (Q16718), NDUFA6 (P56556), NDUFA7 (O95182), NDUFA11 (Q86Y39), NDUFS4 (O43181), NDUFS6 (O75380), NDUFV2 (P19404); located in mitochondrial inner membrane, mitochondrion
   enzyme: quinone reductase [Homo sapiens], encoded by NDUFB1 (O75438), NDUFS3 (O75489); located in nuclear lumen, mitochondrial inner membrane, mitochondrion
   enzyme: quinone reductase [Homo sapiens], encoded by NDUFB4 (O95168); located in nuclear membrane, mitochondrial inner membrane, mitochondrion
   enzyme: quinone reductase [Homo sapiens], encoded by NDUFB5 (O43674), NDUFB6 (O95139), NDUFS2 (O75306), NDUFV3 (P56181); located in mitochondrial inner membrane, mitochondrion, nuclear lumen
   enzyme: quinone reductase [Homo sapiens], encoded by NDUFB7 (P17568), NDUFA8 (P51970), NDUFS5 (O43920); located in mitochondrial intermembrane space, mitochondrial inner membrane, mitochondrion
   enzyme: quinone reductase [Homo sapiens], encoded by NDUFB8 (O95169); located in endoplasmic reticulum, mitochondrial inner membrane, mitochondrion
   enzyme: quinone reductase [Homo sapiens], encoded by NDUFA1 (O15239), NDUFA12 (Q9UI09), NDUFV1 (P49821); located in cytosol, mitochondrial inner membrane, mitochondrion
   enzyme: quinone reductase [Homo sapiens], encoded by NDUFA4L2 (Q9NRX3), MT-ND2 (P03891), MT-ND3 (P03897), MT-ND4 (P03905), MT-ND4L (P03901), MT-ND6 (P03923); located in mitochondrion, mitochondrial inner membrane
   enzyme: quinone reductase [Homo sapiens], encoded by NDUFA9 (Q16795); located in mitochondrial membrane, mitochondrial lumen, mitochondrion, nuclear lumen
   enzyme: quinone reductase [Homo sapiens], encoded by NDUFA10 (O95299); located in cytoplasm, membrane, mitochondrial lumen, mitochondrion
   enzyme: quinone reductase [Homo sapiens], encoded by NDUFA13 (CDA016); located in mitochondrial inner membrane, mitochondrion, cytoplasm, nuclear lumen, nucleus
   enzyme: quinone reductase [Homo sapiens], encoded by NDUFAB1 (O14561); located in mitochondrial membrane, cytosol, mitochondrial lumen, mitochondrion, nuclear lumen
   enzyme: quinone reductase [Homo sapiens], encoded by MT-ND1 (P03886), MT-ND5 (P03915); located in flagellum, mitochondrial inner membrane, mitochondrion
   enzyme: quinone reductase [Homo sapiens], encoded by NDUFS1 (P28331); located in plasma membrane (sensu Animalia), mitochondrial intermembrane space, mitochondrial inner membrane, mitochondrion
   enzyme: quinone reductase [Homo sapiens], encoded by NDUFS7 (O75251); located in plasma membrane (sensu Animalia), flagellum, mitochondrial inner membrane, mitochondrion
   enzyme: quinone reductase [Homo sapiens], encoded by NDUFS8 (O00217); located in membrane, mitochondrion
   enzyme: quinone reductase [Synechococcus elongatus], encoded by cupS (Q8VPV6), cupA (Q8VPV7), ndhF3 (Q8VPV9), ndhD3 (Q31LE7)
2. 2 ubiquinol + oxygen + 4 H+ => 2 ubiquinone + 4 H+ [out] + 2 H2O (EC 7.1.1.7; RXN0-5266)
   enzyme: cytochrome bd-II terminal oxidase [Escherichia coli], encoded by appC (b0978) + appB (b0979)
   enzyme: cytochrome bd-I ubiquinol oxidase [Escherichia coli], encoded by cydA (b0733) + cydB (b0734) + cydX (b4515); cofactors: heme d, protoheme; activated by a phospholipid; inhibited by nitric oxide (competitive), potassium cyanide, a gramicidin, piericidin A, hydroxylamine, microcin J25, hydroxyquinoline N oxide, azide; located in inner membrane (sensu Gram-negative Bacteria)

Genes (115): ndhA, ndhB, ndhC, ndhE, ndhG, ndhL, ndhN, ndhM, ndhK, ndhJ, ndhI, ndhH, at5g37510, at5g08530, at2g20360, at4g02580, TYKY, at5g11770, at5g67590, at2g33220, at3g03100, at2g02050, at4g16450, at2g47690, at3g08610, at5g52840, NAD9, at1g49140, NAD7, NAD5c, NAD1a, at3g47930, at5g66510, at1g47260, at3g48680, at5g63510, at3g57785, at2g42310, at2g27730, at2g31490, at4g20150, NDI1, NDE2, ndh, ndhF1, ndhD1, NDE1, nuoA, nuoH, nuoJ, nuoK, nuoL, nuoM, nuoN, nuoI, nuoG, nuoF, nuoE, nuoC, nuoB, at3g12260, NDUFC2, NDUFC1, NDUFB1, NDUFB2, NDUFB3, NDUFB4, NDUFB5, NDUFB6, NDUFB7, NDUFB8, NDUFB9, NDUFB10, NDUFB11, NDUFA1, NDUFA2, NDUFA3, NDUFA4L2, NDUFA5, NDUFA6, NDUFA7, NDUFA8, NDUFA9, NDUFA10, NDUFA11, NDUFA12, NDUFA13, NDUFAB1, MT-ND1, MT-ND2, MT-ND3, MT-ND4, MT-ND4L, MT-ND5, MT-ND6, NDUFS1, NDUFS2, NDUFS3, NDUFS4, NDUFS5, NDUFS6, NDUFS7, NDUFS8, NDUFV1, NDUFV2, NDUFV3, cupS, cupA, ndhF3, ndhD3, appC, appB, cydA, cydB, cydX

Identifier: PWY0-1568
Pathway class: Aerobic Respiration; Electron Transfer Chains
Expected taxonomic range: Bacteria; Archaea
